Pathway figure: PTEN in Beta-Cell Growth
Paper: The Role of PTEN in β-Cell Growth. Ni Zeng, et al. Open Endocrinol J. 2010;4:23-32. PMC3708799, F2
Text mining of the figure suggests these Homo sapiens genes: BAD, MDM2, TSC2, TSC1, MTOR, PTEN, GSK3B, FAS

Caption: A well characterized target of PI3K and PTEN signaling is AKT. Accumulation of PI-3,4,5-P3 leads to the activation of AKT. AKT is a serine/threonine kinase and has a number of downstream targets. Through these targets, AKT regulates cell survival (through caspase, BAD and FOXO); cell growth (through p21, p27, MDM2, cyclin D (Cyn D) as well as FOXO); AKT also regulates mTOR signaling indirectly by inhibiting TSC2 (tuberous sclerosis complex 2 ). Through mTOR and glycogen synthase kinase (GSK3 β), AKT signaling pathway also controls protein translation. In addition, activation of AKT also leads to upregulation of lipogenic and glycolytic genes such as steroyl-CoA response element binding protein (srebp), fatty acid synthase (FAS) and glucokinase (GK). Together with mobilization of glucose transporters (GLUT), induction of these genes by AKT activation leads to enhanced cellular metabolic processes.
